EC 2.2.1.2: transaldolase (BRENDA) (part 2 of 3)
Reaction: sedoheptulose 7-phosphate + D-glyceraldehyde 3-phosphate = D-erythrose 4-phosphate + D-fructose 6-phosphate

Ki:
- 0.0049 mM for arabinose-5-phosphate (isoform ToTal1, 25°C, pH 8.5); Solanum lycopersicum [Caillau 2005]
- 2.85 mM for D-fructose 1,6-bisphosphate (transaldolase B, competitive inhibition with respect to D-fructose 6-phosphate, at pH 7.2 and 37°C); Escherichia coli [Ogawa 2016]
- 3.2 mM for D-fructose 1,6-bisphosphate (transaldolase A, competitive inhibition with respect to D-fructose 6-phosphate, at pH 7.2 and 37°C); Escherichia coli [Ogawa 2016]
- 6.5 mM for D-fructose 1,6-bisphosphate (transaldolase A, uncompetitive inhibition with respect to D-erythrose 4-phosphate, at pH 7.2 and 37°C); Escherichia coli [Ogawa 2016]
- 9.4 mM for D-fructose 1,6-bisphosphate (transaldolase B, competitive inhibition with respect to D-erythrose 4-phosphate, at pH 7.2 and 37°C); Escherichia coli [Ogawa 2016]

KM:
- positive cooperativity in binding of substrates; Solanum lycopersicum [Caillau 2005]
- 0.007 mM for D-erythrose 4-phosphate; Bos taurus [Kuhn 1972]
- 0.013 mM for D-erythrose 4-phosphate (pH 6.0, 20°C); Blastobotrys adeninivorans [Fiki 2007]
- 0.013 mM for D-erythrose-4-phosphate; Blastobotrys adeninivorans [Fiki 2007]
- 0.0156 mM for D-erythrose 4-phosphate (pH 7.5, 25°C); Methanocaldococcus jannaschii [Soderberg 2004]
- 0.018 mM for D-erythrose 4-phosphate; Saccharomyces cerevisiae [Tsolas 1972]
- 0.02 mM for D-erythrose 4-phosphate; Cyberlindnera jadinii [Tsolas 1975]
- 0.0278 mM for D-erythrose 4-phosphate (pH 7.5, 50°C); Methanocaldococcus jannaschii [Soderberg 2004]
- 0.038 mM for glyceraldehyde 3-phosphate; Escherichia coli [Sprenger 1995]
- 0.056 mM for D-fructose 6-phosphate; Blastobotrys adeninivorans [Fiki 2007]
- 0.056 mM for D-fructose 6-phosphate (pH 6.0, 20°C); Blastobotrys adeninivorans [Fiki 2007]
- 0.072 mM for glyceraldehyde 3-phosphate; Dictyostelium discoideum [Albe 1991]
- 0.078 mM for D-erythrose 4-phosphate (T156A); Escherichia coli [Schorken 2001]
- 0.084 mM for D-erythrose 4-phosphate (transaldolase B, at pH 7.2 and 37°C); Escherichia coli [Ogawa 2016]
- 0.09 mM for D-erythrose 4-phosphate; Escherichia coli [Sprenger 1995]
- 0.1 mM for D-erythrose 4-phosphate; Dictyostelium discoideum [Albe 1991]
- 0.1 mM for D-erythrose 4-phosphate (wild-type, N35A); Escherichia coli [Schorken 2001]
- 0.11 mM for D-erythrose 4-phosphate (D17N); Escherichia coli [Schorken 2001]
- 0.111 mM for D-erythrose 4-phosphate (S176A); Escherichia coli [Schorken 2001]
- 0.117 mM for D-erythrose 4-phosphate (E96Q); Escherichia coli [Schorken 2001]
- 0.122 mM for D-erythrose 4-phosphate (E96A); Escherichia coli [Schorken 2001]
- 0.132 mM for erythrose 4-phosphate (isoform ToTal1, 25°C, pH 8.5); Solanum lycopersicum [Caillau 2005]
- 0.14 mM for D-erythrose 4-phosphate (transaldolase A, at pH 7.2 and 37°C); Escherichia coli [Ogawa 2016]
- 0.18 mM for sedoheptulose 7-phosphate; Saccharomyces cerevisiae [Tsolas 1972]
- 0.2 mM for D-fructose 6-phosphate; Arthrobacter sp. [Levering 1990]
- 0.22 mM for glyceraldehyde 3-phosphate; Saccharomyces cerevisiae [Tsolas 1972]
- 0.265 mM for D-erythrose 4-phosphate (R300A); Escherichia coli [Schorken 1998]
- 0.27 mM for D-erythrose 4-phosphate (pH 9.0, 80°C); Thermotoga maritima [Huang 2012]
- 0.285 mM for sedoheptulose 7-phosphate; Escherichia coli [Sprenger 1995]
- 0.295 mM for D-erythrose 4-phosphate (wild-type); Escherichia coli [Schorken 1998]
- 0.32 mM for D-fructose 6-phosphate; Saccharomyces cerevisiae [Tsolas 1972]
- 0.343 mM for fructose-6-phosphate (isoform ToTal1, 25°C, pH 8.5); Solanum lycopersicum [Caillau 2005]
- 0.35 mM for D-erythrose 4-phosphate (R300E); Escherichia coli [Schorken 1998]
- 0.36 mM for D-fructose 6-phosphate (pH 9.0, 80°C); Thermotoga maritima [Huang 2012]
- 0.46 mM for sedoheptulose 7-phosphate; Dictyostelium discoideum [Albe 1991]
- 0.49 mM for D-erythrose-4-phosphate; Fusarium oxysporum [Kourtoglou 2008]
- 0.555 mM for D-erythrose 4-phosphate (D17A); Escherichia coli [Schorken 2001]
- 0.6 mM for D-fructose 6-phosphate (E96A); Escherichia coli [Schorken 2001]
- 0.64 mM for D-fructose 6-phosphate (pH 7.5, 25°C); Methanocaldococcus jannaschii [Soderberg 2004]
- 0.65 mM for D-fructose 6-phosphate (pH 7.5, 50°C); Methanocaldococcus jannaschii [Soderberg 2004]
- 0.7 mM for D-fructose 6-phosphate (D17A); Escherichia coli [Schorken 2001]
- 0.76 mM for D-fructose 6-phosphate (mutant F189Y, reaction: fructose 6-phosphate cleavage into dihydroxyacetone and glyceraldehyde 3-phosphate); Homo sapiens [Schneider 2008]
- 0.8 mM for D-fructose 6-phosphate; Cyberlindnera jadinii [Tsolas 1975]
- 0.94 mM for D-fructose 6-phosphate (wild-type); Escherichia coli [Schorken 1998]
- 0.96 mM for D-fructose 6-phosphate (D17N); Escherichia coli [Schorken 2001]
- 1.02 mM for D-fructose 6-phosphate (T156A); Escherichia coli [Schorken 2001]
- 1.1 mM for D-fructose 6-phosphate (N35A); Escherichia coli [Schorken 2001]
- 1.14 mM for D-fructose 6-phosphate (E96Q); Escherichia coli [Schorken 2001]
- 1.2 mM for D-fructose 6-phosphate; Escherichia coli [Sprenger 1995]
- 1.2 mM for D-fructose 6-phosphate (R300E); Escherichia coli [Schorken 1998]
- 1.2 mM for D-fructose 6-phosphate (wild-type); Escherichia coli [Schorken 2001]
- 1.35 mM for D-fructose 6-phosphate (R300A); Escherichia coli [Schorken 1998]
- 1.5 mM for D-fructose 6-phosphate (mutant F189Y, reaction: fructose 6-phosphate cleavage into dihydroxyacetone and glyceraldehyde 3-phosphate); Escherichia coli [Schneider 2008]
- 1.6 mM for D-fructose 6-phosphate; Dictyostelium discoideum [Albe 1991]
- 1.9 mM for glyceraldehyde 3-phosphate (wild-type, pH 8.5, 30°C); Escherichia coli [Rale 2011]
- 120 mM for DL-glyceraldehyde (mutant F178, pH 8.5, 30°C); Escherichia coli [Rale 2011]
- 2.2 mM for D-ribose 5-phosphate (pH 7.5, 50°C, concentration of ribose-5-phosphate between 0.5 and 15 mM); Methanocaldococcus jannaschii [Soderberg 2004]
- 2.3 mM for D-fructose 6-phosphate (wild type enzyme, at pH 7.5 and 30°C); Thermoplasma acidophilum [Sautner 2015]
- 2.4 mM for glyceraldehyde 3-phosphate (mutant F178, pH 8.5, 30°C); Escherichia coli [Rale 2011]
- 22 mM for D-fructose 6-phosphate (mutant F189Y, reaction: sedoheptulose 7-phosphate and D-glyceraldehyde 3-phosphate formation from erythrose 4-phosphate + D-fructose 6-phosphate); Escherichia coli [Schneider 2008]
- 27 mM for D-fructose 6-phosphate (mutant F189Y, reaction: sedoheptulose 7-phosphate and D-glyceraldehyde 3-phosphate formation from erythrose 4-phosphate + D-fructose 6-phosphate); Homo sapiens [Schneider 2008]
- 30 mM for dihydroxyacetone (mutant F189Y, reaction: fructose 6-phosphate synthesis from dihydroxyacetone and glyceraldehyde 3-phosphate); Escherichia coli [Schneider 2008]
- 340 mM for dihydroxyacetone (mutant F189Y, reaction: fructose 6-phosphate synthesis from dihydroxyacetone and glyceraldehyde 3-phosphate); Homo sapiens [Schneider 2008]
- 4.9 mM for D-fructose 6-phosphate (S176A); Escherichia coli [Schorken 2001]
- 59 mM for D-glyceraldehyde (mutant F178, pH 8.5, 30°C); Escherichia coli [Rale 2011]
- 6.66 mM for D-fructose-6-phosphate; Fusarium oxysporum [Kourtoglou 2008]

kcat:
- 0.21 s-1 for D-fructose 6-phosphate (mutant F189Y, reaction: fructose 6-phosphate cleavage into dihydroxyacetone and glyceraldehyde 3-phosphate); Homo sapiens [Schneider 2008]
- 0.22 s-1 for D-fructose 6-phosphate (mutant F189Y, reaction: fructose 6-phosphate cleavage into dihydroxyacetone and glyceraldehyde 3-phosphate); Escherichia coli [Schneider 2008]
- 0.24 s-1 for D-fructose 6-phosphate (mutant enzyme F132Y, at pH 7.5 and 30°C); Thermoplasma acidophilum [Sautner 2015]
- 0.53 s-1 for D-glyceraldehyde (mutant F178, pH 8.5, 30°C); Escherichia coli [Rale 2011]
- 0.54 s-1 for DL-glyceraldehyde (mutant F178, pH 8.5, 30°C); Escherichia coli [Rale 2011]
- 0.62 s-1 for D-fructose 6-phosphate (mutant enzyme E60Q/F132Y, at pH 7.5 and 30°C); Thermoplasma acidophilum [Sautner 2015]
- 12 s-1 for glyceraldehyde 3-phosphate (mutant F178, pH 8.5, 30°C); Escherichia coli [Rale 2011]
- 13 s-1 for glyceraldehyde 3-phosphate (wild-type, pH 8.5, 30°C); Escherichia coli [Rale 2011]
- 13.86 s-1 for D-fructose 6-phosphate (wild type enzyme, at pH 7.5 and 30°C); Thermoplasma acidophilum [Sautner 2015]
- 22.3 s-1 for D-fructose 6-phosphate (pH 9.0, 80°C); Thermotoga maritima [Huang 2012]
- 22.9 s-1 for D-erythrose 4-phosphate (pH 9.0, 80°C); Thermotoga maritima [Huang 2012]
- 4.3 s-1 for dihydroxyacetone (mutant F189Y, reaction: fructose 6-phosphate synthesis from dihydroxyacetone and glyceraldehyde 3-phosphate); Escherichia coli [Schneider 2008]
- 4.9 s-1 for D-fructose 6-phosphate; Blastobotrys adeninivorans [Fiki 2007]
- 4.9 s-1 for D-fructose 6-phosphate (pH 6.0, 20°C); Blastobotrys adeninivorans [Fiki 2007]
- 6.44 s-1 for D-erythrose-4-phosphate; Blastobotrys adeninivorans [Fiki 2007]
- 7.4 s-1 for D-fructose 6-phosphate (mutant F189Y, reaction: sedoheptulose 7-phosphate and D-glyceraldehyde 3-phosphate formation from erythrose 4-phosphate + D-fructose 6-phosphate); Homo sapiens [Schneider 2008]
- 8.8 s-1 for D-fructose 6-phosphate (mutant F189Y, reaction: sedoheptulose 7-phosphate and D-glyceraldehyde 3-phosphate formation from erythrose 4-phosphate + D-fructose 6-phosphate); Escherichia coli [Schneider 2008]
- 8.9 s-1 for dihydroxyacetone (mutant F189Y, reaction: fructose 6-phosphate synthesis from dihydroxyacetone and glyceraldehyde 3-phosphate); Homo sapiens [Schneider 2008]
- for D-erythrose 4-phosphate (pH 6.0, 20°C); Blastobotrys adeninivorans [Fiki 2007]

kcat/KM:
- 10.38 mM-1 s-1 for D-fructose-6-phosphate; Fusarium oxysporum [Kourtoglou 2008]
- 139.9 mM-1 s-1 for D-erythrose-4-phosphate; Fusarium oxysporum [Kourtoglou 2008]
- 4.3 mM-1 s-1 for DL-glyceraldehyde (mutant F178, pH 8.5, 30°C); Escherichia coli [Rale 2011]
- 5000 mM-1 s-1 for glyceraldehyde 3-phosphate (mutant F178, pH 8.5, 30°C); Escherichia coli [Rale 2011]
- 6.0261 mM-1 s-1 for D-fructose 6-phosphate (wild type enzyme, at pH 7.5 and 30°C); Thermoplasma acidophilum [Sautner 2015]
- 6600 mM-1 s-1 for glyceraldehyde 3-phosphate (wild-type, pH 8.5, 30°C); Escherichia coli [Rale 2011]
- 9 mM-1 s-1 for D-glyceraldehyde (mutant F178, pH 8.5, 30°C); Escherichia coli [Rale 2011]

Specific activity:
- quantification of transaldolase exchange activity from analysis of [U-2H7]glucuronide enrichment from [U-2H7]glucose; Homo sapiens [Delgado 2009]
- 0.0035 µmol/min/mg (glucose as sole carbon source, sampling after 24 h); Clostridium acetobutylicum ATCC 824 [Gu 2009]
- 0.0036 µmol/min/mg (glucose as sole carbon source, sampling after 15 h); Clostridium acetobutylicum ATCC 824 [Gu 2009]
- 0.0036 µmol/min/mg (glucose as sole carbon source, sampling after 36 h); Clostridium acetobutylicum ATCC 824 [Gu 2009]
- 0.0306 µmol/min/mg (glucose as sole carbon source, sampling after 24 h); Escherichia coli K-12 [Gu 2009]
- 0.0506 µmol/min/mg (glucose as sole carbon source, sampling after 36 h); Escherichia coli K-12 [Gu 2009]
- 0.0611 µmol/min/mg (glucose as sole carbon source, sampling after 15 h); Escherichia coli K-12 [Gu 2009]
- 0.125 µmol/min/mg (xylose as sole carbon source, sampling after 36 h); Clostridium acetobutylicum ATCC 824 [Gu 2009]
- 0.18 µmol/min/mg (xylose as sole carbon source, sampling after 60 h); Clostridium acetobutylicum ATCC 824 [Gu 2009]
- 0.185 µmol/min/mg (xylose as sole carbon source, sampling after 84 h); Clostridium acetobutylicum ATCC 824 [Gu 2009]
- 0.3 µmol/min/mg (crude enzyme); Fusarium oxysporum [Kourtoglou 2008]
- 0.329 µmol/min/mg (xylose as sole carbon source, sampling after 84 h); Escherichia coli K-12 [Gu 2009]
- 0.387 µmol/min/mg (xylose as sole carbon source, sampling after 60 h); Escherichia coli K-12 [Gu 2009]
- 0.58 µmol/min/mg (xylose as sole carbon source, sampling after 36 h); Escherichia coli K-12 [Gu 2009]
- 0.6 µmol/min/mg; Moniliella megachiliensis [Sawada 2009]
- 0.9 µmol/min/mg; Carcinus maenas [Lachaise 1996]
- 1.1 µmol/min/mg (pH 7.5, 25°C); Methanocaldococcus jannaschii [Soderberg 2004]
- 10.1 µmol/min/mg (pH 7.0, 30°C); Gluconobacter oxydans [Sugiyama 2003]
- 15 µmol/min/mg; Homo sapiens [Banki 1996]
- 15 µmol/min/mg (enzyme after purification with anion exchange and gel filtration chromatography); Fusarium oxysporum [Kourtoglou 2008]
- 3.4 µmol/min/mg; Saccharomyces cerevisiae [Huang 2008]
- 3.84 µmol/min/mg; Bos taurus [Kuhn 1972]
- 42 µmol/min/mg (80°C, pH 9.0); Thermotoga maritima [Huang 2012]
- 60 µmol/min/mg; Escherichia coli [Sprenger 1995]
- 8.9 µmol/min/mg (30°C, pH 9.0); Thermotoga maritima [Huang 2012]

Function:
- malfunction (dysfunction could lead to liver cirrhosis and neonatal multi-organ diseases); Saccharomyces cerevisiae [Huang 2008]
- malfunction (enzyme expression knockdown leads to changes in both the number and pattern of vascular bundles); Oryza sativa [Yang 2015]
- metabolism (peroxisomal transaldolase is required for xylose alcoholic fermentation, but not for growth on this pentose sugar. Separate overexpression or co-overexpression of dihydroxyacetone synthase and the enzyme in the wild type strain increases ethanol synthesis from xylose 2-4times with no effect on the alcoholic fermentation of glucose); Ogataea polymorpha [Kurylenko 2018]
- physiological function (gene disruption mutant displays a significant decrease in both growth on xylose and xylose-fermenting ability); Saccharomyces cerevisiae [Matsushika 2012]
- physiological function (key enzyme in pentose phosphate pathway); Saccharomyces cerevisiae [Huang 2008]
- physiological function (part of pentose phosphate pathway); Moniliella megachiliensis [Sawada 2009]
- physiological function (transaldolase is a rate-limiting enzyme in the pentose phosphate pathway); Scheffersomyces stipitis [Chen 2012]
- physiological function transaldolase shows a high mucin binding capacity. When exposed on the cell surface of Bifidobacterium bifidum, enzyme may act as an important colonization factor favoring its establishment in the gut. A recombinant Lactococcus lactis strain, engineered to secrete transaldolase, displays a mucin-binding level more than three times higher than the strain not producing the transaldolase Bifidobacterium bifidum; Bifidobacterium bifidum [Gonzalez-Rodriguez 2012]

Expression:
- up-regulated (expression of is up-regulated in the presence of xylose); Saccharomyces cerevisiae [Matsushika 2012]

Localisation:
- cell surface; Bifidobacterium bifidum [Gonzalez-Rodriguez 2012]
- chloroplast; Oryza sativa Japonica Group [Wu 2025]
- mitochondrion; Carcinus maenas [Lachaise 1996]
- peroxisome; Ogataea polymorpha [Kurylenko 2018]
- plastid (isoform ToTal1 and ToTal2); Solanum lycopersicum [Caillau 2005]

Source tissue:
- broad expression across all tested tissues and organs of rice; Oryza sativa Japonica Group [Wu 2025]
- isoform ToTal1, present in all tissues examined; Solanum lycopersicum [Caillau 2005]
- artery (wall); Homo sapiens [Tsolas 1972]
- B-lymphocyte cell line (human EBV-transformed human B-cells); Homo sapiens [Qian 2008]
- blood; Homo sapiens [Basu 2009, Delgado 2009]
- brain; Rattus norvegicus, Bos taurus, Oryctolagus cuniculus [Tsolas 1972]
- branch; Oryza sativa [Yang 2015]
- commercial preparation (Sigma); Bos taurus [Kuhn 1972]
- erythrocyte; Homo sapiens [Tsolas 1972]
- fibroblast cell line; Homo sapiens [Qian 2008]
- germ cell; Mus musculus [Perl 2006]
- heart; Rattus norvegicus [Jin 2013]
- kidney; Rattus norvegicus, Bos taurus, Oryctolagus cuniculus [Tsolas 1972]
- leaf; Spinacia oleracea, Oryza sativa, Oryza sativa Japonica Group [Horecker 1955, Yang 2015, Wu 2025]
- liver; Rattus norvegicus, Bos taurus, Oryctolagus cuniculus [Tsolas 1972, Horecker 1955]
- mammary gland; Rattus norvegicus, Oryctolagus cuniculus [Tsolas 1972]
- mycelium; Fusarium oxysporum [Anasontzis 2014]
- neutrophil (in neutrophils from nonpregnant individuals, enzyme undergoes anterograde trafficking, whereas retrograde trafficking is found during pregnacy. Trafficking involves microtubules); Homo sapiens [Huang 2005]
- neutrophil (the transaldolase is part of a supramolecular complex containing glucose-6-phosphate dehydrogenase in neutrophils that undergoes retrograde trafficking during pregnancy, enzyme trafficking, overview); Homo sapiens [Huang 2005]
- panicle; Oryza sativa [Yang 2015]
- root; Oryza sativa [Yang 2015]
- spermatozoon; Mus musculus [Perl 2006]
- stem; Oryza sativa [Yang 2015]
- urine; Homo sapiens [Delgado 2009]
- vascular tissue; Oryza sativa [Yang 2015]
- Y-organ; Carcinus maenas [Lachaise 1996]

Post-translational modification:
- proteolytic modification (cleavage of 6 kDa plastid targeting sequence); Solanum lycopersicum [Caillau 2005]

Variants:
- TAL gene inactivation by homologous recombination, partial inactivation leads to partial male infertility, complete knockout leads to complete male infertility, TAL deficiency influences the structure and function of mitochondria without compromising the nucleus and DNA integrity and leads to accumulation of sedoheptulose 7-phosphate and depletion of pyridine nucleotides in TAL-deficient tissues, genotypes and phenotypes, overview; Mus musculus [Perl 2006]
- following ingestion of [1,2,3-13C3]glycerol, human glucuronide 13C-isotopomer distributions are quantified by 13C-NMR and the extent of transaldolase exchange for the hepatic glucose 6-phosphate pool is estimated. Results indicate that a substantial fraction of hepatic glucose 6-phosphate undergoes transaldolase exchange in healthy, fed humans. Failure to account for this activity results in a significant overestimation of the indirect pathway contribution to hepatic glycogen synthesis with some commonly used tracers such as (5-3H)glucose and D2O of human hepatic carbohydrate metabolism; Homo sapiens [Jones 2008]
- mutant LC1 harbors a 4-bp deletion on the second exon at positions 181th 184th from the ATG start codon, which causes the premature termination of protein translation at 129 amino acids. Mutant plants display a curly leaf phenotype alongside reductions in plant height and tiller number. The mutation leads to the disruptions of cell patterning across the vasculature, bundle sheath cells, mesophyll, stomata, bulliform cells and sclerenchyma cells. LC1 exhibits TA activity; Oryza sativa Japonica Group [Wu 2025]
- overexpressed transaldolase gene higher enzyme activity than wild-type Clostridium acetobutylicum ATCC 824 transaldolase; Escherichia coli K-12 [Gu 2009]
- sequencing analysis to identify common genetic variations in TALDO1 and their association with squamous cell carcinoma of the head and neck (SCCHN) using samples from a population-based case/control study with both European American and African American former and current smokers is performed. Three polymorphisms in TALDO1 are identified that are associated with SCCHN risk in our EA study population: specifically the 5 upstream variant -490 C to G or T (SNP name: rs10794338), identified as tri-allelic, shows a reduced risk compared with any presence of the common allele. Two intronic high frequency polymorphisms demonstrate a positive association with disease, with the presence of the variant IVS1 + 1874 T to A (SNP name: rs3901233) and IVS4 + 2187A to C (SNP name: rs4963163); Homo sapiens [Basta 2008]
- wild-type Clostridium acetobutylicum ATCC 824 transaldolase lower enzyme activity than overexpressed transaldolase from Escherichia coli K12; Clostridium acetobutylicum ATCC 824 [Gu 2009]
- D17A (lower specific activity than wild-type); Escherichia coli [Schorken 2001]
- E60Q/F132Y (the mutant enzyme has no transaldolase activity and shows D-fructose 6-phosphate aldolase activity); Thermoplasma acidophilum [Sautner 2015]
- E96A (lower specific activity than wild-type); Escherichia coli [Schorken 2001]
- E96Q (the mutant enzyme with reduced transaldolase activity is irreversibly inhibited by D-tagatose 6-phosphate); Escherichia coli [Stellmacher 2016]
- E96Q/F178Y (the mutant enzyme is irreversibly inhibited by D-tagatose 6-phosphate); Escherichia coli [Stellmacher 2016]
- F132Y (the mutant enzyme has no transaldolase activity and shows D-fructose 6-phosphate aldolase activity); Thermoplasma acidophilum [Sautner 2015]
- F178E (mutant is able to catalyze aldol reactions and readily accepts hihydroxypropanone and hydroxypropanone); Escherichia coli [Rale 2011]
- F178E/S176A (improved acceptance of substrate hydroxypropanone compared with mutant F178E); Escherichia coli [Rale 2011]
- F178Y (by screening of library of proteins bearing a mutation in the active site mutant protein F178Y is found to be able to synthesize fructose 6-phosphate from dihydroxyacetone and glyceraldehyde 3-phosphate. Mutant is not only able to transfer a dihydroxyacetone moiety from a ketose donor, fructose 6-phosphate, onto an aldehyde acceptor, erythrose 4-phosphate, but to use it as a substrate directly in an aldolase reaction. Mutant fructose 6-phosphate aldolase activity is increased considerably above 70fold compared to wild-type. Structural studies of the wild-type and mutant protein suggest that this is due to a different H-bond pattern in the active site leading to a destabilization of the Schiff base intermediate); Escherichia coli [Schneider 2008]
- F178Y (reaction fructose 6-phosphate synthesis from dihydroxyacetone and glyceraldehyde 3-phosphate: Km (mM): 30 (dihydroxyacetone), kcat (1/sec): 4.3 (dihydroxyacetone). Reaction fructose 6-phosphate cleavage into dihydroxyacetone and glyceraldehyde 3-phosphate: Km (mM) 1.5 (fructose 6-phosphate), kcat (1/sec): 0.22 (fructose 6-phosphate). Reaction: sedoheptulose 7-phosphate and D-glyceraldehyde 3-phosphate formation from erythrose 4-phosphate + D-fructose 6-phosphate: Km (mM): 22 (fructose 6-phosphate), kcat (1/sec): 8.8); Escherichia coli [Schneider 2008]
- F178Y (the mutant enzyme is inhibited by D-tagatose 6-phosphate); Escherichia coli [Stellmacher 2016]
- F178Y/R181E (mutation based on mutant F178Y, which is able to use dihydroxyacetone as donor in aldol reactions. Mutant F178Y/R181E exhibits an at least fivefold increase in affinity towards glyceraldehyde and can use D- and L-glyceraldehyde as acceptor substrates, resulting in preparative synthesis of D-fructose, D-xylulose and L-sorbose when dihydroxyacetone is used as donor. Mutant enzyme does not show transaldolase activity); Escherichia coli [Schneider 2010]
- F189Y (homologous human mutant F189 shows the same altered activity as mutant F179Y from Escherichia coli: mutant F189Y is able to synthesize fructose 6-phosphate from dihydroxyacetone and glyceraldehyde 3-phosphate. Mutant is not only able to transfer a dihydroxyacetone moiety from a ketose donor, fructose 6-phosphate, onto an aldehyde acceptor, erythrose 4-phosphate, but to use it as a substrate directly in an aldolase reaction); Homo sapiens [Schneider 2008]
- F189Y (reaction fructose 6-phosphate synthesis from dihydroxyacetone and glyceraldehyde 3-phosphate: Km (mM): 340 (dihydroxyacetone), kcat (1/sec): 8.9 (dihydroxyacetone). Reaction fructose 6-phosphate cleavage into dihydroxyacetone and glyceraldehyde 3-phosphate: Km (mM) 0.76 (fructose 6-phosphate), kcat (1/sec): 0.21 (fructose 6-phosphate). Reaction: sedoheptulose 7-phosphate and D-glyceraldehyde 3-phosphate formation from erythrose 4-phosphate + D-fructose 6-phosphate: Km (mM): 27 (fructose 6-phosphate), kcat (1/sec): 7.4); Homo sapiens [Schneider 2008]
- N35A (lower specific activity than wild-type); Escherichia coli [Schorken 2001]
- Q263R (5fold increase in activity. Mutation increases xylose-to-ethanol conversion by 36% and 100% as measured by volumetric production rate and specific production rate, respectively); Scheffersomyces stipitis [Chen 2012]
- R300A (little lower activity than the wild type, but same stability against urea and thermal inactivation); Escherichia coli [Schorken 1998]
- R300E (little lower activity than the wild type, but same stability against urea and thermal inactivation); Escherichia coli [Schorken 1998]
- S176A (lower specific activity than wild-type); Escherichia coli [Schorken 2001]
- T156A (lower specific activity than wild-type); Escherichia coli [Schorken 2001]
- TALDELTAS171 (TAL-deficient lymphoblasts (caused by deletion of Ser 171) reveal co-ordinated changes in expression of genes involved in the pentose phosphate pathway, mitochondrial biogenesis, oxidative stress, and Ca2+ fluxing. Sedoheptulose 7-phosphate and ADP-ribose are accumulated, glucose 6-phosphate, NADPH and NAD+ are depleted. TAL-deficient cells have diminished mitochondrial transmembrane potential and increased mitochondrial mass associated with increased production of nitric oxide and ATP. TAL deficiency results in enhanced spontaneous and H2O2-induced apoptosis. Normalization of TAL activity by adeno-associated-virus-mediated gene transfer reverses the TAL-deficient phenotype); Homo sapiens [Qian 2008]

References:
[Tsolas 1972] Tsolas, O.; Horecker, B.L. Transaldolase (1972), The Enzymes, 3rd Ed. (Boyer, P. D. , ed. ), 7, 259-280.
[Horecker 1955] Horecker, B.L.; Smyrniotis, P.Z. Purification and properties of yeast transaldolase (1955), J. Biol. Chem., 212, 811-825.
[Albe 1991] Albe, K.R. Partial purification and kinetic characterization of transaldolase from Dictyostelium discoideum (1991), Exp. Mycol., 15, 255-262.
[Tsolas 1975] Tsolas, O.; Joris, L. Transaldolase (1975), Methods Enzymol., 42 C, 290-297.
[Levering 1990] Levering, P.R.; Dijkhuizen, L. Transaldolase isoenzymes frm Arthrobacter P1 (1990), Methods Enzymol., 188, 405-411.
[Kuhn 1972] Kuhn, E.; Brand, K. Purification and properties of transaldolase from bovine mammary gland (1972), Biochemistry, 11, 1767-1772.
[Lachaise 1996] Lachaise, F.; Somme, G.; Carpentier, G.; Granjeon, E.; Webster, S.; Baghdassarian, D. A transaldolase. An enzyme implicated in crab steroidogenesis (1996), Endocrine, 5, 23-32.
[Banki 1996] Banki, K.; Perl, A. Inhibition of the catalytic activity of human transaldolase by antibodies and site-directed mutagenesis (1996), FEBS Lett., 378, 161-165.
[Sprenger 1995] Sprenger, G.A.; Schoerken, U.; Sprenger, G.; Sahm, H. Transaldolase B of Escherichia coli K-12: cloning of its gene, talB, and characterization of the enzyme from recombinant strains (1995), J. Bacteriol., 177, 5930-5936.
[Schorken 1998] Schorken, U.; Jia, J.; Sahm, H.; Sprenger, G.A.; Schneider, G. Disruption of Escherichia coli transaldolase into catalytically active monomers: evidence against half-of-the-sites mechanism (1998), FEBS Lett., 441, 247-250.
[Schorken 2001] Schorken, U.; Thorell, S.; Schurmann, M.; Jia, J.; Sprenger, G.A.; Schneider, G. Identification of catalytically important residues in the active site of Escherichia coli transaldolase (2001), Eur. J. Biochem., 268, 2408-2415.
[Soderberg 2004] Soderberg, T.; Alver, R.C. Transaldolase of Methanocaldococcus jannaschii (2004), Archaea, 1, 255-262.
[Sugiyama 2003] Sugiyama, M.; Suzuki, S.; Tonouchi, N.; Yokozeki, K. Transaldolase/glucose-6-phosphate isomerase bifunctional enzyme and ribulokinase as factors to increase xylitol production from D-arabitol in Gluconobacter oxydans (2003), Biosci. Biotechnol. Biochem., 67, 2524-2532.
[Caillau 2005] Caillau, M.; Paul Quick, W. New insights into plant transaldolase (2005), Plant J., 43, 1-16.
[Fiki 2007] Fiki, A.E.; Metabteb, G.E.; Bellebna, C.; Wartmann, T.; Bode, R.; Gellissen, G.; Kunze, G. The Arxula adeninivorans ATAL gene encoding transaldolase-gene characterization and biotechnological exploitation (2007), Appl. Microbiol. Biotechnol., 74, 1292-1299.
[Huang 2005] Huang, J.B.; Espinoza, J.; Romero, R.; Petty, H.R. Transaldolase is part of a supramolecular complex containing glucose-6-phosphate dehydrogenase in human neutrophils that undergoes retrograde trafficking during pregnancy (2005), Metab. Clin. Exp., 54, 1027-1033.
[Perl 2006] Perl, A.; Qian, Y.; Chohan, K.R.; Shirley, C.R.; Amidon, W.; Banerjee, S.; Middleton, F.A.; Conkrite, K.L.; Barcza, M.; Gonchoroff, N.; Suarez, S.S.; Banki, K. Transaldolase is essential for maintenance of the mitochondrial transmembrane potential and fertility of spermatozoa (2006), Proc. Natl. Acad. Sci. USA, 103, 14813-14818.
[Qian 2008] Qian, Y.; Banerjee, S.; Grossman, C.E.; Amidon, W.; Nagy, G.; Barcza, M.; Niland, B.; Karp, D.R.; Middleton, F.A.; Banki, K.; Perl, A. Transaldolase deficiency influences the pentose phosphate pathway, mitochondrial homoeostasis and apoptosis signal processing (2008), Biochem. J., 415, 123-134.
[Basta 2008] Basta, P.V.; Bensen, J.T.; Tse, C.K.; Perou, C.M.; Sullivan, P.F.; Olshan, A.F. Genetic variation in Transaldolase 1 and risk of squamous cell carcinoma of the head and neck (2008), Cancer Detect. Prev., 32, 200-208.
[Schneider 2008] Schneider, S.; Sandalova, T.; Schneider, G.; Sprenger, G.A.; Samland, A.K. Replacement of a phenylalanine by a tyrosine in the active site confers fructose 6-phosphate aldolase activity to the transaldolase of Escherichia coli and human origin (2008), J. Biol. Chem., 283, 30064-30072.
[Jones 2008] Jones, J.G.; Garcia, P.; Barosa, C.; Delgado, T.C.; Caldeira, M.M.; Diogo, L. Quantification of hepatic transaldolase exchange activity and its effects on tracer measurements of indirect pathway flux in humans (2008), Magn. Reson. Med., 59, 423-429.
[Basu 2009] Basu, R.; Chandramouli, V.; Schumann, W.; Basu, A.; Landau, B.R.; Rizza, R.A. Additional evidence that transaldolase exchange, isotope discrimination during the triose-isomerase reaction, or both occur in humans: effects of type 2 diabetes (2009), Diabetes, 58, 1539-1543.
[Sawada 2009] Sawada, K.; Taki, A.; Yamakawa, T.; Seki, M. Key role for transketolase activity in erythritol production by Trichosporonoides megachiliensis SN-G42 (2009), J. Biosci. Bioeng., 108, 385-390.
[Gu 2009] Gu, Y.; Li, J.; Zhang, L.; Chen, J.; Niu, L.; Yang, Y.; Yang, S.; Jiang, W. Improvement of xylose utilization in Clostridium acetobutylicum via expression of the talA gene encoding transaldolase from Escherichia coli (2009), J. Biotechnol., 143, 284-287.
[Delgado 2009] Delgado, T.C.; Silva, C.; Fernandes, I.; Caldeira, M.; Bastos, M.; Baptista, C.; Carvalheiro, M.; Geraldes, C.F.; Jones, J.G. Sources of hepatic glycogen synthesis during an oral glucose tolerance test: Effect of transaldolase exchange on flux estimates (2009), Magn. Reson. Med., 62, 1120-1128.
[Kourtoglou 2008] Kourtoglou, E.; Mamma, D.; Topakas, E.; Christakopoulos, P. Purification, characterization and mass spectrometric sequencing of transaldolase from Fusarium oxysporum (2008), Process Biochem., 43, 1094-1101.
[Huang 2008] Huang, H.; Rong, H.; Li, X.; Tong, S.; Zhu, Z.; Niu, L.; Teng, M. The crystal structure and identification of NQM1/YGRO43C, a transaldolase from Saccharomyces cerevisiae (2008), Proteins Struct. Funct. Genet., 73, 1076-1081.
[Chen 2012] Chen, S.H.; Hwang, D.R.; Chen, G.H.; Hsu, N.S.; Wu, Y.T.; Li, T.L.; Wong, C.H. Engineering transaldolase in Pichia stipitis to improve bioethanol production (2012), ACS Chem. Biol., 7, 481-486.
[Gonzalez-Rodriguez 2012] Gonzalez-Rodriguez, I.; Sanchez, B.; Ruiz, L.; Turroni, F.; Ventura, M.; Ruas-Madiedo, P.; Gueimonde, M.; Margolles, A. Role of extracellular transaldolase from Bifidobacterium bifidum in mucin adhesion and aggregation (2012), Appl. Environ. Microbiol., 78, 3992-3998.
[Huang 2012] Huang, S.Y.; Zhang, Y.H.; Zhong, J.J. A thermostable recombinant transaldolase with high activity over a broad pH range (2012), Appl. Microbiol. Biotechnol., 93, 2403-2410.
[Schneider 2010] Schneider, S.; Gutierrez, M.; Sandalova, T.; Schneider, G.; Clapes, P.; Sprenger, G.A.; Samland, A.K. Redesigning the active site of transaldolase TalB from Escherichia coli: new variants with improved affinity towards nonphosphorylated substrates (2010), ChemBioChem, 11, 681-690.
[Rale 2011] Rale, M.; Schneider, S.; Sprenger, G.A.; Samland, A.K.; Fessner, W.D. Broadening deoxysugar glycodiversity: natural and engineered transaldolases unlock a complementary substrate space (2011), Chemistry, 17, 2623-2632.
[Matsushika 2012] Matsushika, A.; Goshima, T.; Fujii, T.; Inoue, H.; Sawayama, S.; Yano, S. Characterization of non-oxidative transaldolase and transketolase enzymes in the pentose phosphate pathway with regard to xylose utilization by recombinant Saccharomyces cerevisiae (2012), Enzyme Microb. Technol., 51, 16-25.
[Jin 2013] Jin, E.; Sherry, A.; Malloy, C. Evidence for transaldolase activity in the isolated heart supplied with [U-13C3]glycerol (2013), J. Biol. Chem., 288, 2914-2922.
[Anasontzis 2014] Anasontzis, G.E.; Kourtoglou, E.; Mamma, D.; Villas-Boas, S.G.; Hatzinikolaou, D.G.; Christakopoulos, P. Constitutive homologous expression of phosphoglucomutase and transaldolase increases the metabolic flux of Fusarium oxysporum (2014), Microb. Cell Fact., 13, 43.
[Stellmacher 2016] Stellmacher, L.; Sandalova, T.; Schneider, S.; Schneider, G.; Sprenger, G.A.; Samland, A.K. Novel mode of inhibition by D-tagatose 6-phosphate through a Heyns rearrangement in the active site of transaldolase B variants (2016), Acta Crystallogr. Sect. D, 72, 467-476 .
[Sautner 2015] Sautner, V.; Friedrich, M.M.; Lehwess-Litzmann, A.; Tittmann, K. Converting transaldolase into aldolase through swapping of the multifunctional acid-base catalyst common and divergent catalytic principles in F6P aldolase and transaldolase (2015), Biochemistry, 54, 4475-4486 .
[Kurylenko 2018] Kurylenko, O.O.; Ruchala, J.; Vasylyshyn, R.V.; Stasyk, O.V.; Dmytruk, O.V.; Dmytruk, K.V.; Sibirny, A.A. Peroxisomes and peroxisomal transketolase and transaldolase enzymes are essential for xylose alcoholic fermentation by the methylotrophic thermotolerant yeast, Ogataea (Hansenula) polymorpha (2018), Biotechnol. Biofuels, 11, 197 .
[Ogawa 2016] Ogawa, T.; Murakami, K.; Yoshino, M. Inhibition by fructose 1,6-bisphosphate of transaldolase from Escherichia coli (2016), FEMS Microbiol. Lett., 363, fnw183 .
[Yang 2015] Yang, Z.; Zhou, Y.; Huang, J.; Hu, Y.; Zhang, E.; Xie, Z.; Ma, S.; Gao, Y.; Song, S.; Xu, C.; Liang, G. Ancient horizontal transfer of transaldolase-like protein gene and its role in plant vascular development (2015), New Phytol., 206, 807-816 .
[Wu 2025] Wu, S.; Tian, L.; Guo, S.; Lei, H.; Zhao, X.; Hao, X.; Li, S.; Xie, Z.; Hu, W.; Huang, L.; Tan, Y.; Long, X.; Li, D. OsLC1, a transaldolase, regulates cell patterning and leafmorphology through modulation of secondary metabolism (2025), Plant Biotechnol. J., 23, 1751-1767.